Pathway figure: The schematic presentation shows Shh-Ptc1-Gli1 signaling pathway in normal (Left) condition and disease (right) conditions
Paper: Deficiency of Patched 1-induced Gli1 signal transduction results in astrogenesis in Swedish mutated APP transgenic mice. Ping He, et al. Hum Mol Genet. 2014 Dec 15;23(24):6512-6527. PMC4296204, F7

Caption: The schematic presentation shows Shh-Ptc1-Gli1 signaling pathway in normal (Left) condition and disease (right) conditions. In general, Shh binds Ptc, which activates and promotes the effecter Gli1. Gli1 enters the nucleus and binds to Ptc promoter and proliferative genes. Excessive Aβ in AD brains promotes and activates GSK-3β, which inhibits Gli1 and, in turn, decreased the transcription of Ptc and proliferative genes.
